SEMA6A (sema domain, transmembrane domain (TM), and cytoplasmic domain, (semaphorin) 6A)
Signalling relations curated in SPIKE. Organism: Homo sapiens.

Upstream: MYC inhibits (-) SEMA6A by transcription regulation. MYC putative target genes [Zeller 2006, PMID 17093053]
Interacts with: SORBS2 (Y2H) [PMID 12421765, 17145710]; SORBS1 (Y2H) [PMID 12421765]; SH3RF1 (Y2H) [PMID 12421765, 17145710]; ITSN2 (Y2H) [PMID 12421765, 17145710]